MNXR199547: reaction in the MetaNetX namespace

Reaction: (1-deoxy-D-fructos-1-yl)amine + an aldehyde = an oxidized N-(1-deoxy-D-fructos-1-yl)amine + H2O
Not balanced or not checked.

The same reaction in each source database:
- MetaCyc RXN-22797: an oxidized N-(1-deoxy-D-fructos-1-yl)amine + H2O + H+ => (1-deoxy-D-fructos-1-yl)amine + an aldehyde
